MNXR131584: 2,6-dioxo-6-phenylhexa-3-enoate hydrolase

Reaction: (2E)-2-hydroxypenta-2,4-dienoate (MNXM1107795) + 2-chlorobenzoate (MNXM3458) = 2-Hydroxy-6-oxo-6-(2'-chlorophenyl)-hexa-2,4-dienoate (MNXM165935) + H2O (WATER)
Not balanced or not checked.
EC numbers: 3.7.1.8 (2,6-dioxo-6-phenylhexa-3-enoate hydrolase)

The same reaction in each source database:
- SABIO-RK 12906: H2O + 2-Hydroxy-6-oxo-6-(2'-chlorophenyl)-hexa-2,4-dienoate = 2-Hydroxy-2,4-pentadienoate + 2-Chlorobenzoate
